Pathway figure: Proposed pathway linking tumour necrosis, IL-6, and systemic and local inflammatory responses in patients with colorectal cancer
Paper: Circulating IL-6 concentrations link tumour necrosis and systemic and local inflammatory responses in patients undergoing resection for colorectal cancer. G J K Guthrie, et al. Br J Cancer. 2013 Jul 9;109(1):131-137. PMC3708575, F2
